MNXR161005: Phospholipase A2 (18:1(9Z)/18:1(9Z)) (phosphatidylethanolamine)

Reaction: Phosphatidylethanolamine(18:1(9Z)/18:1(9Z)) + H2O = (9Z)-octadecenoate + 1-Oleoylglycerophosphoethanolamine (Delta 9)
Not balanced or not checked.

The same reaction in each source database:
- BiGG PLA2PE_OLE_OLE_c (Phospholipase A2 (18:1(9Z)/18:1(9Z)) (phosphatidylethanolamine)): H+ + Octadecenoate (n-C18:1) + 1-Acyl-sn-glycero-3-phosphoethanolamine (n-C18:1) = H2O H2O + Phosphatidylethanolamine(18:1(9Z)/18:1(9Z))
